LPS lipid A biosynthesis in Mycobacterium bovis (strain BCG / Pasteur 1173P2)

Class: Bacterial outer membrane biogenesis

Member: Bifunctional protein GlmU, gene glmU (BCG_1075c), UniProt A1KHF6, EC 2.7.7.23, 2.3.1.157
  alpha-D-glucosamine 1-phosphate + acetyl-CoA = N-acetyl-alpha-D-glucosamine 1-phosphate + CoA + H(+) [RHEA:13725]
  N-acetyl-alpha-D-glucosamine 1-phosphate + UTP + H(+) = UDP-N-acetyl-alpha-D-glucosamine + diphosphate [RHEA:13509]
  Cofactors: Mg(2+)
  Location: Cytoplasm
  Evidence for the pathway: by sequence model
